EC 3.7.1.12: cobalt-precorrin 5A hydrolase (BRENDA)
Reaction: cobalt-precorrin-5A + H2O = cobalt-precorrin-5B + acetaldehyde + 2 H+
Class: Hydrolases > Acting on carbon-carbon bonds > In ketonic substances
Synonyms: CbiG
BRENDA pathways: vitamin B12 metabolism
KEGG pathways: Porphyrin metabolism
MetaCyc pathways: cob(II)yrinate a,c-diamide biosynthesis I (early cobalt insertion)

Protein in Salmonella enterica: studied in [Kajiwara 2006, Roessner 2005]
Function in Salmonella enterica: physiological function (CbiG is the gene product responsible for the opening of the ring A delta-lactone and extrusion of the C2 unit. The anaerobic biosynthetic pathway features internal delivery of oxygen from a carboxylic acid terminus to C-20 followed by extrusion of the C2 unit as acetaldehyde, using cobalt complexes as substrates) [Kajiwara 2006]
Application in Salmonella enterica: synthesis (synthesis of cobalt corrinoid intermediates cobalt-precorrin 5A and cobalt-precorrin 5B, with the aid of overexpressed enzymes of the vitamin B12 pathway of Salmonella enterica serovar typhimurium) [Kajiwara 2006]; synthesis (co-expression of the cobA gene from Propionibacterium freudenreichii and the cbiA, -C, -D, -E, -T, -F, -G, -H, -J, -K, -L, and -P genes from Salmonella enterica serovar typhimurium in Escherichia coli result in the production of cobyrinic acid a,c-diamide) [Roessner 2005]
Names used in Salmonella enterica: CbiG [Roessner 2005]

Protein in Priestia megaterium: cbiG (O87697) [Raux 1998]
Function in Priestia megaterium: physiological function (analysis of the cobalamin biosynthetic operon cob. Bacillus megaterium synthesizes cobalamin by an anaerobic pathway, in which cobalt is added at an early stage and molecular oxygen is not required) [Raux 1998]

References:
[Raux 1998] Raux, E.; Lanois, A.; Warren, M.J.; Rambach, A.; Thermes, C. Cobalamin (vitamin B12) biosynthesis: identification and characterization of a Bacillus megaterium cobI operon (1998), Biochem. J., 335 (Pt 1), 159-166.
[Kajiwara 2006] Kajiwara, Y.; Santander, P.J.; Roessner, C.A.; Perez, L.M.; Scott, A.I. Genetically engineered synthesis and structural characterization of cobalt-precorrin 5A and -5B, two new intermediates on the anaerobic pathway to vitamin B12: definition of the roles of the CbiF and CbiG enzymes (2006), J. Am. Chem. Soc., 128, 9971-9978.
[Roessner 2005] Roessner, C.A.; Williams, H.J.; Scott, A.I. Genetically engineered production of 1-desmethylcobyrinic acid, 1-desmethylcobyrinic acid a,c-diamide, and cobyrinic acid a,c-diamide in Escherichia coli implies a role for CbiD in C-1 methylation in the anaerobic pathway to cobalamin (2005), J. Biol. Chem., 280, 16748-16753.